MNXR120985: reaction in the MetaNetX namespace

Reaction: 2-chloro-N-(2,6-diethylphenyl)-N-hydroxymethylacetamide (MNXM164122) + butan-1-ol (MNXM3230) = butachlor (MNXM44954) + H2O (WATER)
Mass and charge balanced.
Compounds:
- 2-chloro-N-(2,6-diethylphenyl)-N-hydroxymethylacetamide (MNXM164122; metacycM:CPD-18955), C13H18ClNO2, charge 0, SMILES CCC1=CC=CC(CC)=C1N(CO)C(=O)CCl
- butan-1-ol (MNXM3230; chebi:28885), C4H10O, charge 0, SMILES CCCCO
- butachlor (MNXM44954; chebi:3230), C17H26ClNO2, charge 0, SMILES CCCCOCN(C(=O)CCl)C1=C(CC)C=CC=C1CC
- H2O (WATER; mnx:WATER), H2O, charge 0, SMILES [H]O[H]
EC numbers: 3.1.3

The same reaction in each source database:
- MetaCyc RXN-17538: butachlor + H2O => 2-chloro-N-(2,6-diethylphenyl)-N-hydroxymethylacetamide + butan-1-ol
- ModelSEED rxn45801: H2O + Butachlor = n-Butanol + 2-chloro-N-(2,6-diethylphenyl)-N-hydroxymethylacetamide
